Pathway figure: Model for AMOT function in Hippo signaling
Paper: Angiomotins stimulate LATS kinase autophosphorylation and act as scaffolds that promote Hippo signaling. Sebastian Mana-Capelli, et al. J Biol Chem. 2018 Nov 23;293(47):18230-18241. PMC6254346, F6
Possible Homo sapiens genes, matched automatically to the figure's text: YY1AP1, CXCL10, AMOT

Caption: Model for AMOT function in Hippo signaling. A, when F-actin levels are high, AMOT is bound to F-actin and interacts poorly with its binding partners. B, when F-actin levels are reduced, AMOT becomes phosphorylated by LATS and is free to bind YAP, SAV-MST, and LATS. Assembly of this complex allows MST to phosphorylate LATS on the HM site. Both AMOT phosphorylation and LATS HM phosphorylation enhance AMOT-LATS binding. C, to become fully active, LATS must autophosphorylate on the AL site. HM phosphorylation enhances LATS autophosphorylation. In addition, we show that both MOB1 and AMOT enhance LATS-AL phosphorylation independent of any effects they have on HM phosphorylation. D, the ability of fully active LATS to phosphorylate YAP may be enhanced by formation of a LATS–AMOT–YAP complex. Note that the model is speculative and its purpose is to illustrate the primary steps involved in AMOT activation of Hippo signaling. The Hippo pathway is regulated at many other levels, which could be occurring at the same time but are not shown for simplicity. It is presently not clear whether complexes exist in cells as pictured, with all components simultaneously bound to each other.
